Organism: Acinetobacter baumannii (strain ACICU)

Member: Phosphomethylpyrimidine synthase, gene thiC (ACICU_00274), UniProt B2I1W2, EC 4.1.99.17
  5-amino-1-(5-phospho-beta-D-ribosyl)imidazole + S-adenosyl-L-methionine = 4-amino-2-methyl-5-(phosphooxymethyl)pyrimidine + CO + 5'-deoxyadenosine + formate + L-methionine + 3 H(+) [RHEA:24840]
  Cofactors: [4Fe-4S] cluster
  Function: Catalyzes the synthesis of the hydroxymethylpyrimidine phosphate (HMP-P) moiety of thiamine from aminoimidazole ribotide (AIR) in a radical S-adenosyl-L-methionine (SAM)-dependent reaction.
  Evidence for the pathway: by sequence model
Member: Thiazole synthase, gene thiG (ACICU_02467), UniProt B2HUU9, EC 2.8.1.10
  [ThiS sulfur-carrier protein]-C-terminal-Gly-aminoethanethioate + 2-iminoacetate + 1-deoxy-D-xylulose 5-phosphate = [ThiS sulfur-carrier protein]-C-terminal Gly-Gly + 2-[(2R,5Z)-2-carboxy-4-methylthiazol-5(2H)-ylidene]ethyl phosphate + 2 H2O + H(+) [RHEA:26297]
  Location: Cytoplasm
  Evidence for the pathway: by sequence model

Sub-pathway: 4-methyl-5-(2-phosphoethyl)-thiazole from 5-(2-hydroxyethyl)-4-methylthiazole
Step 1 of 1: Hydroxyethylthiazole kinase, gene thiM (ACICU_02291), UniProt B2HTR5, EC 2.7.1.50
  5-(2-hydroxyethyl)-4-methylthiazole + ATP = 4-methyl-5-(2-phosphooxyethyl)-thiazole + ADP + H(+) [RHEA:24212]
  Cofactors: Mg(2+)
  Function: Catalyzes the phosphorylation of the hydroxyl group of 4-methyl-5-beta-hydroxyethylthiazole (THZ).
  Evidence for the pathway: by sequence model

Pathway: thiamine diphosphate biosynthesis (cofactor biosynthesis) in Acinetobacter baumannii (strain ACICU).
